Organism: Rattus norvegicus
EC: 3.1.4.50
Specific function: This protein hydrolyzes the inositol phosphate linkage in proteins anchored by phosphatidylinositol glycans (GPI-anchor) thus releasing these proteins from the membrane.
Domains: FG-GAP (PF01839), Zn_dep_PLPC (PF00882)

Reactions
6-(alpha-D-glucosaminyl)-1-phosphatidyl-1D-myo-inositol + Water = 6-(alpha-D-Glucosaminyl)-1D-myo-inositol + phosphatidate (experimental data)
reaction R06623 (experimental data)

Pathways
Glycosylphosphatidylinositol (GPI)-anchor biosynthesis (map00563)

Gene Ontology
Biological process: positive regulation of insulin secretion involved in cellular response to glucose stimulus; cellular response to pH; positive regulation of high-density lipoprotein particle clearance; phosphatidylcholine metabolic process; cell migration involved in sprouting angiogenesis; cellular response to triglyceride; chondrocyte differentiation; complement receptor mediated signaling pathway; GPI anchor release; negative regulation of triglyceride catabolic process; positive regulation of alkaline phosphatase activity; positive regulation of glucose metabolic process; positive regulation of endothelial cell migration; positive regulation of membrane protein ectodomain proteolysis; regulation of cellular response to insulin stimulus; transepithelial transport; cellular response to inorganic substance; cellular response to iron(II) ion; cellular response to drug; insulin receptor signaling pathway; cellular response to cholesterol; cellular response to insulin stimulus; cellular response to calcium ion; positive regulation of secretion; ossification; positive regulation of triglyceride biosynthetic process; negative regulation of cell proliferation; positive regulation of apoptotic process; response to glucose stimulus
Cellular component: high-density lipoprotein particle; extracellular space; extracellular region; intracellular membrane-bounded organelle; extracellular matrix; cytoplasm
Molecular function: glycosylphosphatidylinositol phospholipase D activity; sodium channel regulator activity; phospholipase D activity

References
PMID 11855934

Protein: Phosphatidylinositol-glycan-specific phospholipase D (gene GPLD1, UniProt Q8R2H5, HMDBP13664); also called PI-G PLD, Glycoprotein phospholipase D, Glycosyl-phosphatidylinositol-specific phospholipase D, GPI-PLD, GPI-specific phospholipase D